Lipoprotein biosynthesis (diacylglyceryl transfer) in Photobacterium profundum (strain SS9)

Class: Protein modification

Member: Phosphatidylglycerol--prolipoprotein diacylglyceryl transferase, gene lgt (PBPRA0580), UniProt Q6LUM2, EC 2.5.1.145
  L-cysteinyl-[prolipoprotein] + a 1,2-diacyl-sn-glycero-3-phospho-(1'-sn-glycerol) = an S-1,2-diacyl-sn-glyceryl-L-cysteinyl-[prolipoprotein] + sn-glycerol 1-phosphate + H(+) [RHEA:56712]
  Location: Cell inner membrane; Multi-pass membrane protein
  Function: Catalyzes the transfer of the diacylglyceryl group from phosphatidylglycerol to the sulfhydryl group of the N-terminal cysteine of a prolipoprotein, the first step in the formation of mature lipoproteins.
  Evidence for the pathway: by sequence model
